1-Nitronaphthalene <=> 1-Nitrosonaphthalene
KEGG reaction R07028

Equation
1-Nitronaphthalene <=> 1-Nitrosonaphthalene

Compounds
- 1-Nitronaphthalene (C14040, C10H7NO2)
- 1-Nitrosonaphthalene (C14788, C10H7NO)

Substrate-product pairs
- 1-Nitronaphthalene / 1-Nitrosonaphthalene (RC01362)

Pathways
- Metabolism of xenobiotics by cytochrome P450 (map00980)

Comment
- unclear reaction
